Signed pathway graph from Reactome. Organism: Homo sapiens.

- phosphate activates or gives rise to (+) GYG2; GYG1; Cori ester
- GYG2 activates or gives rise to (+) GYG2; Cori ester
- AMP activates or gives rise to (+) Cori ester
- glycogen phosphorylase, liver form, tetramer a activates or gives rise to (+) Cori ester
- glycogen phosphorylase, liver form, tetramer b activates or gives rise to (+) Cori ester
- glycogen phosphorylase, muscle form, tetramer a activates or gives rise to (+) GYG1
- GYG1 activates or gives rise to (+) GYG1; Cori ester
- glycogen phosphorylase, muscle form, tetramer b activates or gives rise to (+) Cori ester

Genes (2): GYG1, GYG2

Pathway: Poly{(1,4)-alpha-glucosyl} glycogenin reacts with n orthophosphates to form glycogenin and n D-glucose 1-phosphates